MNXR165100: reaction in the MetaNetX namespace

Reaction: 2-oxoglutarate + H(+) + O2 + prekainate = CO2 + succinate + kainate lactone + H2O
Mass and charge balanced.
Compounds:
- 2-oxoglutarate (MNXM1368744; chebi:16810), C5H4O5, charge -2, SMILES O=C([O-])CCC(=O)C(=O)[O-]
- H(+) (MNXM1; mnx:PROTON), H, charge 1, SMILES [H+]
- O2 (MNXM735438; chebi:15379), O2, charge 0, SMILES O=O
- prekainate (MNXM819514; chebi:170011), C10H16NO4, charge -1, SMILES CC(C)=CC[NH2+][C@@H](CCC(=O)[O-])C(=O)[O-]
- CO2 (MNXM13; chebi:16526), CO2, charge 0, SMILES O=C=O
- succinate (MNXM25; chebi:30031), C4H4O4, charge -2, SMILES O=C([O-])CCC(=O)[O-]
- kainate lactone (MNXM819515; chebi:177124), C10H15NO4, charge 0, SMILES CC1(C)OC(=O)C[C@@H]2[C@@H](C(=O)[O-])[NH2+]C[C@@H]21
- H2O (WATER; mnx:WATER), H2O, charge 0, SMILES [H]O[H]
EC numbers: 1.14.11

The same reaction in each source database:
- MetaCyc RXN-20852: prekainate + 2-oxoglutarate + dioxygen + H+ => kainate lactone + succinate + H2O + CO2
- Rhea 68224: prekainate + 2-oxoglutarate + O2 + H(+) = kainate lactone + succinate + CO2 + H2O
